Trim63 (MGI:MGI:2447992)
Organism: Mus musculus
Type: Gene Ontology causal activity model

Annotated activities:
- Trim63 acts causally upstream of or within cellular response to dexamethasone stimulus [PMID 23752591]
- Trim63 acts causally upstream of or within regulation of gene expression [PMID 19850579]
- Trim63 acts causally upstream of or within muscle contraction [PMID 15601779]
- Trim63 acts causally upstream of or within proteasome-mediated ubiquitin-dependent protein catabolic process [PMID 15601779]
- Trim63 has protein binding; input Tnni3 [PMID 15601779]
- Trim63 has ubiquitin protein ligase activity; input Tnni3 [PMID 15601779]
Other statements:
- Trim63 (located in contractile muscle fiber) [PMID 15601779]